Primary fluorescent chlorophyll catabolite (cpd19368) in ModelSEED biochemistry

formula C35H39N4O7, charge -1, mass 627.0; SMILES C=CC1=C(C)C(CC2=N/C(=C3\c4[nH]c(Cc5[nH]c(C=O)c(C)c5CC)c(C)c4C(=O)[C@@H]3C(=O)OC)[C@@H](CCC(=O)[O-])[C@@H]2C)NC1=O; InChIKey ULSSSZOYSMVFIJ-NPQUFKRBSA-M

Synonyms: (82R,12S,13S)-12-(2-carboxyethyl)-3-ethyl-1-formyl-82-(methoxycarbonyl)-2,7,13,17-tetramethyl-18-vinyl-12,13-dihydro-8,10-ethanobilene-b-81,19(16H)-dione; 3-{(2Z,3S,4S)-5-[(4-ethenyl-3-methyl-5-oxo-2,5-dihydro-1H-pyrrol-2-yl)methyl]-2-[(5R)-2-[(3-ethyl-5-formyl-4-methyl-1H-pyrrol-2-yl)methyl]-5-(methoxycarbonyl)-3-methyl-4-oxo-4,5-dihydrocyclopenta[b]pyrrol-6(1H)-ylidene]-4-methyl-3,4-dihydro-2H-pyrrol-3-yl}propanoate; pFCC

KEGG C18098; MetaCyc CPD-7064; ChEBI 77670

Formed in:
- NADPH + Red chlorophyll catabolite => NADP + Primary fluorescent chlorophyll catabolite (rxn15900, EC 1.3.1.80)
- H+ + Red chlorophyll catabolite => Primary fluorescent chlorophyll catabolite (rxn30928)
- H+ + Red chlorophyll catabolite + Reduced-ferredoxins <=> Primary fluorescent chlorophyll catabolite + Oxidized-ferredoxins (rxn38842, EC 1.-.-.-)
Consumed in:
- Primary fluorescent chlorophyll catabolite + 2 Oxidized-ferredoxins <=> H+ + Red chlorophyll catabolite + 2 Reduced-ferredoxins (rxn41327, EC 1.3.7.12)
- Primary fluorescent chlorophyll catabolite + 2 oxidized [2Fe-2S]-[ferredoxin] <=> 3 H+ + red chlorophyll catabolite + 2 reduced [2Fe-2S]-[ferredoxin] (rxn49641)
- O2 + Primary fluorescent chlorophyll catabolite + reduced [NADPH--hemoprotein reductase] <=> Formate + 2 H+ + primary fluorescent dioxobilin-type chlorophyll catabolite + oxidized [NADPH--hemoprotein reductase] (rxn56255)